indole-3-acetonitrile oxide (cpd23386) in ModelSEED biochemistry

formula C10H10N2O2, charge 0, mass 172.0; SMILES O=[N+]([O-])CCc1c[nH]c2ccccc12; InChIKey WPXDYLYFORNDRP-UHFFFAOYSA-N

Synonyms: (E)-hydroxy[2-(1H-indol-3-yl)ethylidene]oxidoazanium; 1-(1H-indol-3-yl)-2-aci-nitroethane

MetaCyc CPD-12386

Formed in:
- O2 + 3-Indoleacetaldoxime + Reduced flavin <=> H2O + H+ + Flavin + indole-3-acetonitrile oxide (rxn44639)
Consumed in:
- NADPH + H+ + indole-3-acetonitrile oxide => H2O + NADP + (Z)-3-indoleacetaldoxime (rxn21795)
- GSH + indole-3-acetonitrile oxide => H2O + indole-3-acetohydroximoyl-glutathione (rxn21810)